Uptake of ions

Organism: Bacillus subtilis 168
Source: SubtiWiki functional category

Parent categories: Cellular processes > Transporters > ABC transporters > Importers

Genes and their functions:
- mntA (BSU_30770): manganese uptake
   product: manganese ABC transporter (binding protein)
   localization: cell membrane (according to Swiss-Prot),  extracellular lipoprotein (signal peptide) [PMID 18957862]
- mntB (BSU_30760): manganese uptake
   product: manganese ABC transporter (ATP-binding protein)
   localization: cell membrane (according to UniProt)
- mntC (BSU_30750): manganese uptake
   product: manganese ABC transporter (membrane protein)
   localization: cell membrane (according to UniProt)
- mntD (BSU_30740): manganese uptake
   product: manganese ABC transporter (permease)
   localization: cell membrane (according to UniProt)
- pstA (BSU_24970): high-affinity phosphate uptake
   product: phosphate ABC transporter (permease)
   localization: membrane protein [PMID 10092453]
- pstBA (BSU_24960): high-affinity phosphate uptake
   product: phosphate ABC transporter (ATP-binding protein)
   EC: 3.6.3.27
   reaction: ATP + H2O + phosphate => ADP + H+ + 2 phosphate (according to UniProt)
   localization: cell membrane (according to UniProt)
- pstBB (BSU_24950): high-affinity phosphate uptake
   product: phosphate ABC transporter (ATP-binding protein)
   EC: 3.6.3.27
   reaction: ATP + H2O + phosphate => ADP + H+ + 2 phosphate (according to UniProt)
- pstC (BSU_24980): high-affinity phosphate uptake
   product: phosphate ABC transporter (permease)
   localization: membrane protein [PMID 10092453]
- pstS (BSU_24990): high-affinity phosphate uptake
   product: phosphate ABC transporter (binding protein)
   modification: phosphorylated on ser/ thr/ tyr [PMID 16493705]
   localization: cell membrane (according to UniProt); extracellular (signal peptide) [PMID 18957862]
- ssuA (BSU_08840): sulfonate uptake
   product: aliphatic sulfonate ABC transporter (binding lipoprotein)
   localization: associated to the membrane (via ssuC) [PMID 10092453]
- ssuB (BSU_08830): sulfonate uptake
   product: aliphatic sulfonate ABC transporter (ATP-binding protein)
   localization: associated to the membrane (via ssuC) [PMID 10092453]
- ssuC (BSU_08850): sulfonate uptake
   product: aliphatic sulfonate ABC transporter (permease)
   localization: cell membrane [PMID 10092453]
- yvgL (BSU_33380): unknown
   product: ABC transporter (binding protein)
   localization: cell membrane (according to UniProt)
- yvgM (BSU_33390): unknown
   product: ABC transporter (permease)
   localization: cell membrane (according to UniProt)
- znuA (BSU_02850): zinc uptake
   product: ABC transporter for zinc (binding protein)
   localization: inner spore membrane [PMID 30602489, 26731423]
- znuB (BSU_02870): zinc uptake
   product: ABC transporter for zinc (permease)
   localization: cell membrane (according to UniProt)
- znuC (BSU_02860): zinc uptake
   product: ABC transporter for zinc (ATP-binding protein)
   EC: 3.6.3.-
   localization: cell membrane (according to UniProt)
